Beta-defensin 104 (gene DEFB104A, UniProt Q8WTQ1, HMDBP08196, locus 8p23.1); also called BD-4, Beta-defensin 4, DEFB-4, Defensin, beta 104, hBD-4

Organism: Homo sapiens
Location: Secreted
General function: Involved in defense response to bacterium
Specific function: Has antimicrobial activity. Synergistic effects with lysozyme and DEFB103

Associated metabolites:
Chloride ion; Sodium

References:
PMID 15489334, PMID 11481241